Caption: Metabolite molecular network of differentially expressed plant hormones in wheat roots between well-watered (WW) and soil-drying (SD) conditions. Green dots represent metabolic pathways, and other dots represent metabolite molecules. The size of each metabolic pathway point represents the number of metabolite molecules connected to it; the greater the number, the larger the point. Metabolite molecular points indicate the size of log2Fold Change values through gradual color changes, and multiple groups with no metabolite log2Fold Change information are compared
Paper: Transcriptomic and Hormonal Changes in Wheat Roots Enhance Growth under Moderate Soil Drying. Ying Li, et al. Int J Mol Sci. 2024 Sep;25(17). PMC11395032, F10
Pathway figure: Metabolite molecular network of differentially expressed plant hormones in wheat roots between well-watered (WW) and soil-drying (SD) conditions
